# Cryptolepine
KEGG compound C09142

## Properties
- Formula: C16H12N2
- Exact mass: 232.1000
- Mol weight: 232.28

## Cross-references
- CAS: 480-26-2
- PubChem: 11334
- KNApSAcK: C00001710
- PDB-CCD: DR1[PDBj]
- NIKKAJI: J13.757J
